An enzyme

Reaction:
- trans-4-hydroxy-L-proline + a quinone = (3R,5S)-3-hydroxy-1-pyrroline-5-carboxylate + a quinol

Reactions in KEGG:
- Hydroxyproline + Quinone <=> L-1-Pyrroline-3-hydroxy-5-carboxylate + Hydroquinone (R03295)

Substrates:
- trans-4-hydroxy-L-proline; quinone

Products:
- (3R,5S)-3-hydroxy-1-pyrroline-5-carboxylate; quinol

Pathways:
- Arginine and proline metabolism (map00330)
- Metabolic pathways (map01100)

The enzyme described above: hydroxyproline dehydrogenase
EC 1.5.5.3
Class: Oxidoreductases > Acting on the CH-NH group of donors > With a quinone or similar compound as acceptor
Systematic name: trans-4-hydroxy-L-proline:quinone oxidoreductase
Also called: HYPDH; OH-POX; hydroxyproline oxidase; PRODH2 (gene name)

Comment:
- A flavoprotein (FAD). The enzyme from human also has low activity with L-proline (cf. EC 1.5.5.2, proline dehydrogenase).

Orthologs:
- hydroxyproline dehydrogenase (PRODH2, K11394): human PRODH2

History:
- EC 1.5.5.3 created 2017

References:
- Cooper SK et al. A novel function for hydroxyproline oxidase in apoptosis through generation of reactive oxygen species. J Biol Chem 283:10485-92 (2008) PMID:18287100
- Summitt CB et al. Proline dehydrogenase 2 (PRODH2) is a hydroxyproline dehydrogenase (HYPDH) and molecular target for treating primary hyperoxaluria. Biochem J 466:273-81 (2015) PMID:25697095
